One subsystem of iAM_Pb448, a genome-scale metabolic model of Plasmodium berghei: 4 reactions and 4 genes.
The model file names no subsystems; reactions are grouped by the subsystem or pathway that their identifiers have in BiGG, VMH, KEGG or MetaCyc, so a group may be only a fragment of its pathway.

1. GDP-D-mannose dehydratase, EC 4.2.1.47
   GDP-D-mannose => GDP-4-dehydro-6-deoxy-D-mannose + H2O  (cytosol)
   Genes: PBANKA_142370

2. UDP-N-acetylglucosamine diphosphorylase, EC 2.7.7.23
   N-Acetyl-D-glucosamine 1-phosphate + H+ + UTP => Diphosphate + UDP-N-acetyl-D-glucosamine  (cytosol)
   Genes: PBANKA_135660 or PBANKA_123230

3. UTP-glucose-1-phosphate uridylyltransferase (irreversible), EC 2.7.7.9, 2.7.7.64
   D-Glucose 1-phosphate + H+ + UTP => Diphosphate + UDPglucose  (cytosol)
   Genes: PBANKA_135660 or PBANKA_123230

4. Glutamine-fructose-6-phosphate transaminase, EC 2.6.1.16
   D-Fructose 6-phosphate + L-Glutamine => D-Glucosamine 6-phosphate + L-Glutamate  (cytosol)
   Genes: PBANKA_050930

Genes: PBANKA_142370, PBANKA_135660, PBANKA_123230, PBANKA_050930

Subsystem: Cell Envelope Biosynthesis